KRT28 (Homo sapiens): relations recorded in Comparative Toxicogenomics Database
This database curates links between chemicals and genes. Its gene-to-gene pairs are inferred by rule, often only because both genes are linked to the same chemical, so the cited papers may not show a direct effect.

KRT28 has its state changed by ADIPOQ [PMID 19081562, 27156127]; AKR1C3 [PMID 19010312, 20036328, 27156127]; BMP15 [PMID 22366471, 27156127]; BMP2 [PMID 23313114, 27156127]; CGA [PMID 19501113, 20378682, 22451503, 27156127]; CGB3 [PMID 8263139, 18191855, 19368227, 20130263, 22429990, 22461451 and 2 more]; CGB5 [PMID 8263139, 18191855, 19368227, 20130263, 22429990, 22461451 and 2 more]; CGB8 [PMID 8263139, 18191855, 19368227, 20130263, 22429990, 22461451 and 2 more]; COMT [PMID 15288375, 27156127]; CYP19A1 [PMID 9435150, 16024248, 16030167, 16054388, 16569475, 21259292 and 4 more]; CYP1A1 [PMID 27156127, 31374317]; CYP2C19 [PMID 9714305, 27156127]; ESR1 [PMID 16061840, 27156127]; ESRRA [PMID 20351196, 27156127]; FGF8 [PMID 27156127]; FGF9 [PMID 22798350, 27156127]; FSHB [PMID 8263139, 17028438, 18535249, 19081562, 19501113, 22067323 and 12 more]; GDF9 [PMID 22366471, 27156127]; HSD17B1 [PMID 16054388, 18855374, 27156127]; HSD17B12 [PMID 16166196, 17280614, 17641292, 27156127]; HSD17B2 [PMID 16054388, 27156127]; HSD17B4 [PMID 16054388, 27156127]; HSD17B7 [PMID 16054388, 27156127]; IGF1 [PMID 17656051, 19081562, 21239528, 21315524, 22798350, 23152920 and 2 more]; IGF2 [PMID 24055520, 27156127].
KRT28 has its state changed by LHB [PMID 8263139, 19394185, 23433069, 27156127]; NAMPT [PMID 23315983, 27156127]; PRL [PMID 2943108, 12650681, 27156127]; SULT1E1 [PMID 27156127]; TGFB1 [PMID 18635743, 27156127]; TNF [PMID 16030167, 27156127].
KRT28 is affected by 17beta-estradiol [PMID 27156127]; CGP 52608 [PMID 28238834]; benzo[a]pyrene [PMID 27901495]; cadmium atom [PMID 35301059]; clothianidin [PMID 31626844]; lead(0) [PMID 31636367].
KRT28 is in a complex with ESR1; RORA.